Molybdopterin biosynthesis in Haemophilus influenzae (strain PittEE)

Class: Cofactor biosynthesis

Member: GTP 3',8-cyclase, gene moaA (CGSHiEE_03680), UniProt A5UBK4, EC 4.1.99.22
  GTP + AH2 + S-adenosyl-L-methionine = (8S)-3',8-cyclo-7,8-dihydroguanosine 5'-triphosphate + 5'-deoxyadenosine + L-methionine + A + H(+) [RHEA:49576]
  Cofactors: [4Fe-4S] cluster
  Function: Catalyzes the cyclization of GTP to (8S)-3',8-cyclo-7,8-dihydroguanosine 5'-triphosphate.
  Evidence for the pathway: by sequence model
Member: Cyclic pyranopterin monophosphate synthase, gene moaC (CGSHiEE_03685), UniProt A5UBK5, EC 4.6.1.17
  (8S)-3',8-cyclo-7,8-dihydroguanosine 5'-triphosphate = cyclic pyranopterin phosphate + diphosphate [RHEA:49580]
  Evidence for the pathway: by sequence model
